GDP-glucose (cpd00315) in ModelSEED biochemistry

formula C16H23N5O16P2, charge -2, mass 603.0; SMILES Nc1nc2c(ncn2[C@@H]2O[C@H](COP(=O)([O-])OP(=O)([O-])O[C@H]3O[C@H](CO)[C@@H](O)[C@H](O)[C@H]3O)[C@@H](O)[C@H]2O)c(=O)[nH]1; InChIKey MVMSCBBUIHUTGJ-LRJDVEEWSA-L

Synonyms: GDP-D-glucose; GDP-alpha-D-glucose; GDP-alpha-D-glucose dianion; guanosine 5'-[3-(alpha-D-glucopyranosyl) diphosphate]

KEGG C00394, G11108; MetaCyc GDP-D-GLUCOSE; ChEBI 62230

Formed in:
- GTP + H+ + Glucose-1-phosphate <=> PPi + GDP-glucose (rxn00700, EC 2.7.7.34)
- GDP => GDP-glucose (rxn06273, EC 2.4.1.29)
- GDP + Cellulose <=> GDP-glucose (rxn15559, EC 2.4.1.29)
- Glucose-1-phosphate + GDP-L-galactose <=> GDP-glucose + alpha-L-galactose-1-phosphate (rxn26760, EC 2.7.7.69)
- GDP-glucose [outside] <=> GDP-glucose [inside] (rxn29904)
- Glucose-1-phosphate + GDP-L-galactose <=> GDP-glucose + L-Galactose 1-phosphate (rxn33631)
Consumed in:
- H2O + GDP-glucose => D-Glucose + GDP + H+ (rxn00243, EC 3.2.1.42)
- H2O + GDP-glucose => 2 H+ + Glucose-1-phosphate + GMP (rxn00919, EC 3.6.1.21)
- D-glucose-6-phosphate + GDP-glucose <=> GDP + H+ + Trehalose 6-phosphate (rxn01561, EC 2.4.1.36)
- H2O + GDP-glucose => GDP + H+ + beta-D-Glucose (rxn15038, EC 3.2.1.42)
- H2O + GDP-glucose => GDP + H+ + alpha-D-Glucose (rxn15039, EC 3.2.1.42)
- GDP-glucose + alpha-D-Glucose 6-phosphate <=> GDP + H+ + Trehalose 6-phosphate (rxn15310, EC 2.4.1.36)
- GDP-glucose + beta-D-Glucose 6-phosphate <=> GDP + H+ + Trehalose 6-phosphate (rxn15311, EC 2.4.1.36)
- Phosphate + GDP-glucose <=> GDP + H+ + Glucose-1-phosphate (rxn16598, EC 2.7.7.78)
- GDP-glucose + CELLULOSE <=> GDP + 1-4-beta-D-Glucan (rxn19280, EC 2.4.1.29)
- Phosphate + GDP-glucose <=> GDP + H+ + Glucose-1-P (rxn21122)
- 3-Phosphoglycerate + GDP-glucose <=> GDP + H+ + 2-O-(alpha-D-Glucopyranosyl)-3-phospho-D-glycerate (rxn22339, EC 2.4.1.-, 2.4.1.266)
- GDP-glucose <=> GDP-mannose (rxn26761)
- GDP-glucose + beta-D-Fructose <=> GDP + H+ + Sucrose (rxn37267, EC 2.4.1.13)
- GDP-glucose + beta-D-fructopyranose <=> GDP + H+ + Sucrose (rxn37270, EC 2.4.1.13)
- Glycerate + GDP-glucose <=> GDP + H+ + 2-O-(alpha-D-Glucopyranosyl)-D-glycerate (rxn46698)
- GDP-glucose + D-Mannose1-phosphate <=> GDP-mannose + Glucose-1-phosphate (rxn56003)